An enzyme

Name of this enzyme: Deleted entry
EC 1.1.1.180
Class: Oxidoreductases > Acting on the CH-OH group of donors > With NAD+ or NADP+ as acceptor

## Comment
* Deleted entry: mannonate dehydrogenase (NAD(P)+). Now included with EC 1.1.1.131 mannuronate reductase

## History
* EC 1.1.1.180 created 1983, deleted 1984
